5-diisopropoxyphosphoryl-5-methyl-1-pyrroline-N-oxide
Homo sapiens, Comparative Toxicogenomics Database, MeSH C512236

Interactions in context:
- 5-diisopropoxyphosphoryl-5-methyl-1-pyrroline-N-oxide inhibits the reaction [CD28 protein results in increased abundance of Calcium] (PMID 14607919)
- 5-diisopropoxyphosphoryl-5-methyl-1-pyrroline-N-oxide inhibits the reaction [CD28 protein results in increased abundance of Nitric Oxide] (PMID 14607919)
- 5-diisopropoxyphosphoryl-5-methyl-1-pyrroline-N-oxide inhibits the reaction [CD28 protein results in increased abundance of Reactive Oxygen Species] (PMID 14607919)
